RHEA:44948: 1-O-alkyl-2,3-diacyl-sn-glycerol + H2O = 1-O-alkyl-2-acyl-sn-glycerol + a fatty acid + H(+)

Left side:
- 1-O-alkyl-2,3-diacyl-sn-glycerol [1-alkyl-2,3-diacyl-sn-glycerol]: CHEBI:76585; formula C5H5O5R3, charge 0; SMILES *OC[C@H](COC(*)=O)OC(*)=O
- H2O [water]: CHEBI:15377; formula H2O, charge 0; SMILES O
Right side:
- 1-O-alkyl-2-acyl-sn-glycerol [1-alkyl-2-acyl-sn-glycerol]: CHEBI:52595; formula C4H6O4R2, charge 0; SMILES *C(=O)O[C@@H](CO)CO[1*]
- a fatty acid [fatty acid anion]: CHEBI:28868; formula CO2R, charge -1; SMILES *C(=O)[O-]
- H(+) [hydron]: CHEBI:15378; formula H, charge 1; SMILES [H+]
Reaction SMILES (left to right): *OC[C@H](COC(*)=O)OC(*)=O.[H]O[H]>>*C(=O)O[C@@H](CO)CO[1*].*C(=O)[O-].[H+]
Status: approved, chemically balanced.

Literature: PMID:4854401
